LIN7C
Organism: Homo sapiens
Protein name: Protein lin-7 homolog C

Ligands in cell-cell communication lists:
HTR2C (5-hydroxytryptamine receptor 2C): listed by Baccin 2019 (via LIANA), OmniPath ligrecextra; most lists have ligand and receptor the other way round; PMID 12006486, 28298427
CRB3 (Protein crumbs homolog 3): listed by NicheNet v2